MNXR143074: Mature Bacillus subtilis subtilisin exchange

Reaction: Mature Bacillus subtilis subtilisin [side 1] = Mature Bacillus subtilis subtilisin [side 2]
Mass and charge balanced. Transport between compartments.
Compounds:
- Mature Bacillus subtilis subtilisin (MNXM168299; biggM:subtilisin)

The same reaction in each source database:
- BiGG EX_subtilisin_e (Mature Bacillus subtilis subtilisin exchange): Mature Bacillus subtilis subtilisin C1588H2486N436O518S6 [model boundary] = Mature Bacillus subtilis subtilisin C1588H2486N436O518S6 [extracellular]
